Activation, NR1H4 leads to Activation, SHP
Key event relationship 533, AOP-Wiki
Upstream event: Activation, NR1H4
Downstream event: Activation, SHP

Part of:
- NFE2L2/FXR activation leading to hepatic steatosis (AOP 61)